Gm12250 (MGI:MGI:3649299)
Organism: Mus musculus
Type: Gene Ontology causal activity model

Annotated activities:
- Gm12250 acts causally upstream of or within response to bacterium [PMID 23012479]